S26948
Mus musculus, Comparative Toxicogenomics Database, MeSH C541482

Effects on cell and tissue processes:
- S26948 promotes the reaction [[[1-Methyl-3-isobutylxanthine co-treated with INS1 protein] affects cellular lipid metabolic process] which results in increased abundance of Lipids], in 3T3-L1 Cells (PMID 34323617)
- S26948 promotes the reaction [[[Dexamethasone co-treated with 1-Methyl-3-isobutylxanthine co-treated with INS1 protein] affects cellular lipid metabolic process] which results in increased abundance of Lipids], in 3T3-L1 Cells (PMID 34323617)
- S26948 promotes the reaction [[[Dexamethasone co-treated with 1-Methyl-3-isobutylxanthine co-treated with INS1 protein] affects cellular lipid metabolic process] which results in increased abundance of Lipids], in Skull, Bone Marrow, Stromal Cells, Cell Line (PMID 34323617)
